Aldosterone
KEGG compound C01780
Also called: 11beta,21-Dihydroxy-3,20-dioxo-4-pregnen-18-al

Properties:
Formula: C21H28O5
Exact mass: 360.1937
Mol weight: 360.44

Reactions:
18-Hydroxycorticosterone + Reduced adrenal ferredoxin + Oxygen <=> Aldosterone + Oxidized adrenal ferredoxin + 2 H2O (R03263, EC 1.14.15.4, 1.14.15.5)
11beta,21-Dihydroxy-3,20-oxo-5beta-pregnan-18-al + NADP+ <=> Aldosterone + NADPH + H+ (R03713, EC 1.3.1.3)
11beta,21-Dihydroxy-3,20-oxo-5beta-pregnan-18-al + Acceptor <=> Aldosterone + Reduced acceptor (R03714)
11-Deoxycorticosterone + 3 Reduced adrenal ferredoxin + 3 Oxygen <=> Aldosterone + 3 Oxidized adrenal ferredoxin + 4 H2O (R08949, EC 1.14.15.4)
Aldosterone <=> Aldosterone hemiacetal (R08953)

Pathways:
Steroid hormone biosynthesis (map00140)
Metabolic pathways (map01100)
Aldosterone synthesis and secretion (map04925)
Aldosterone-regulated sodium reabsorption (map04960)
Glucocorticoid and mineralocorticoid receptor agonists/antagonists (map07225)

Modules:
C21-Steroid hormone biosynthesis, progesterone => corticosterone/aldosterone (M00108)

Networks:
Steroid hormone biosynthesis (nt06019)
CRH-ACTH-cortisol signaling (nt06310)
Renin-angiotensin-aldosterone signaling (nt06316)

Classification:
Compounds with biological roles > Steroids > 21-Carbon atoms > Pregnane derivatives
Compounds with biological roles > Hormones and transmitters > Steroid hormones > Mineralocorticoids
Lipids > ST  Sterol lipids > ST02 Steroids > ST0203 C21 steroids (gluco/mineralocorticoids, progestogins) and derivatives

Comment:
Same as: D10528

Cross-references:
CAS: 52-39-1
PubChem: 4910
ChEBI: 27584
LIPIDMAPS: LMST02030026
PDB-CCD: AS4[PDBj]
J-GLOBAL: J4.130K
